PORPHOBILINOGEN DEAMINASE Deficiency Alters Vegetative and Reproductive Development and Causes Lesions in Arabidopsis
PORPHOBILINOGEN DEAMINASE Deficiency Alters Vegetative and Reproductive Development and Causes Lesions in Arabidopsis. Víctor Quesada, et al. PLoS One. 2013;8(1):e53378. PMC3540089, F1

Enzymes (in bold capital letters) and intermediates of the nine steps of the common part of the pathway as well as the four end-products (in italics) are shown. GTS: Glutamyl-tRNA synthase; GluTR: Glutamyl-tRNA reductase; GSA-AT: Glutamate-1-semialdehyde amino-transferase; ALAD: 5-aminolaevulinic acid-dehydratase; PBGD: porphobilinogen deaminase; UROS: Uroporphyrinogen III synthase; UROD: Uroporphyrinogen III decarboxylase; CPO: coproporphyrinogen III oxidase; PPO: protoporphyrinogen III oxidase. Asterisks indicate genes for which a mutant phenotype has been reported in Arabidopsis. Redrawn from .

Candidate Homo sapiens genes, from OCR of the figure and alias matching: GTS, ALAD, UROS, UROD, CPO
